34 reactions in ModelSEED biochemistry, ordered through shared intermediates.

1. ATP + D-Glucose <=> ADP + H+ + D-glucose-6-phosphate
  ATP:D-glucose 6-phosphotransferase, rxn00216; EC 2.7.1.1, 2.7.1.2; dG'0 -3.3 +/- 0.3 kcal/mol (openTECR)
2. D-glucose-6-phosphate => Phosphate + 2-Deoxyinosose
  D-glucose-6-phosphate phosphate-lyase (2-deoxy-scyllo-inosose-forming), rxn14008; EC 4.2.3.-, 4.2.3.124
3. L-Glutamine + 2-Deoxyinosose <=> 2-Oxoglutaramate + 2-Deoxy-scyllo-inosamine
  L-glutamine:2-deoxy-scyllo-inosose aminotransferase, rxn15844; EC 2.6.1.-, 2.6.1.100
4. NAD + 2-Deoxy-scyllo-inosamine <=> NADH + H+ + 2-Deoxy-3-keto-scyllo-inosamine
  2-deoxy-scyllo-inosamine:NAD+ oxidoreductase, rxn15846; EC 1.1.1.-, 1.1.1.329; dG'0 2.2 +/- 0.4 kcal/mol (eQuilibrator)
5. L-Glutamine + 2-Deoxy-3-keto-scyllo-inosamine <=> 2-Oxoglutaramate + 2-Deoxystreptamine
  L-glutamine:3-amino-2,3-dideoxy-scyllo-inosose aminotransferase, rxn15845; EC 2.6.1.-, 2.6.1.101
6. UDP-N-acetylglucosamine + 2-Deoxystreptamine <=> UDP + H+ + 2'-N-Acetylparomamine
  UDP-N-acetyl-D-glucosamine:2-deoxystreptamine N-acetyl-D-glucosaminyltransferase, rxn15848; EC 2.4.1.-, 2.4.1.283
7. H2O + 2'-N-Acetylparomamine => Acetate + H+ + Paromamine
  2'-N-acetylparomamine acetylhydrolase, rxn15849; EC 3.5.1.-, 3.5.1.112
8. O2 + H+ + Paromamine => H2O2 + 6'-Dehydro-6'-oxoparomamine
  paromamine:oxygen oxidoreductase, rxn15850; EC 1.1.3.-, 1.1.3.43
9. L-Glutamine + 6'-Dehydro-6'-oxoparomamine <=> 2-Oxoglutaramate + Neamine
  L-glutamine:6'-dehydro-6'-oxoparomamine aminotransferase, rxn15851; EC 2.6.1.-; dG'0 -4.1 +/- 0.7 kcal/mol (eQuilibrator)
10. PRPP + Neamine <=> PPi + 5''-Phosphoribostamycin
  5-phospho-alpha-D-ribose 1-diphosphate:neamine phosphoribosyltransferase, rxn15852; EC 2.4.2.-, 2.4.2.49; dG'0 -3.7 +/- 0.6 kcal/mol (eQuilibrator)
11. H2O + 5''-Phosphoribostamycin => Phosphate + Vistamycin
  5''-phosphoribostamycin phosphohydrolase, rxn15853; EC 3.1.3.-, 3.1.3.88; dG'0 -6.5 +/- 0.3 kcal/mol (eQuilibrator)
12. UDP-N-acetylglucosamine + Vistamycin <=> UDP + H+ + 2'''-N-Acetyl-6'''-deamino-6'''-hydroxyneomycin C
  UDP-N-acetyl-D-glucosamine:ribostamycin N-acetyl-D-glucosaminyltransferase, rxn15854; EC 2.4.1.-, 2.4.1.285
13. H2O + 2'''-N-Acetyl-6'''-deamino-6'''-hydroxyneomycin C => Acetate + H+ + 6'''-Deamino-6'''-hydroxyneomycin C
  2'''-N-acetyl-6'''-deamino-6'''-hydroxyneomycin C acetylhydrolase, rxn15855; EC 3.5.1.-, 3.5.1.113
14. O2 + H+ + 6'''-Deamino-6'''-hydroxyneomycin C => H2O2 + 6'''-Deamino-6'''-dehydro-6'''-oxoneomycin C
  6'''-deamino-6'''-hydroxyneomycin C:oxygen oxidoreductase, rxn15856; EC 1.1.3.-, 1.1.3.44
15. L-Glutamine + 6'''-Deamino-6'''-dehydro-6'''-oxoneomycin C <=> 2-Oxoglutaramate + Neomycin C
  L-glutamine:6'''-deamino-6'''-dehydro-6'''-oxoneomycin-C aminotransferase, rxn15857; EC 2.6.1.-; dG'0 -4.9 +/- 0.7 kcal/mol (eQuilibrator)
16. Neomycin C <=> Neomycin B
  R08904, rxn15858; EC 5.1.3.-; dG'0 0.0 +/- 0.0 kcal/mol (eQuilibrator)
17. NAD + FMNH2 <=> NADH + FMN + H+
  FMNH2:NAD+ oxidoreductase, rxn03974; EC 1.5.1.-, 1.5.1.29, 1.5.1.39, 1.5.1.41, 1.5.1.42
18. NADP + FMNH2 <=> NADPH + FMN + H+
  FMNH2:NADP+ oxidoreductase, rxn03975; EC 1.5.1.-, 1.5.1.29, 1.5.1.38, 1.5.1.39
19. alpha-D-Glucose 6-phosphate => Phosphate + 2-Deoxyinosose
  D-glucose-6-phosphate phosphate-lyase (2-deoxy-scyllo-inosose-forming), rxn15771; EC 4.2.3.-
20. beta-D-Glucose 6-phosphate => Phosphate + 2-Deoxyinosose
  D-glucose-6-phosphate phosphate-lyase (2-deoxy-scyllo-inosose-forming), rxn15772; EC 4.2.3.-
21. 2-Oxoglutarate + 2'-deamino-2'-hydroxyneamine <=> L-Glutamate + 2'-deamino-2'-hydroxy-6'-oxoparomamine
  glutamate--2''-deamino-2''-hydroxyparomamine aminotransferase, rxn23406; EC 2.6.1.-, 2.6.1.94; dG'0 1.0 +/- 0.5 kcal/mol (eQuilibrator)
22. ATP + L-Glutamate + ACP <=> ADP + Phosphate + gamma-L-Glutamyl-ACP
  L-glutamate:[acyl-carrier protein] ligase (ADP-forming), rxn15859; EC 6.2.1.-, 6.2.1.39
23. gamma-L-Glutamyl-ACP <=> CO2 + GABA-ACP
  gamma-L-glutamyl-[acp] carboxy-lyase (4-aminobutyryl-[acp]-forming), rxn15861; EC 4.1.1.-, 4.1.1.95
24. ATP + L-Glutamate + GABA-ACP <=> ADP + Phosphate + gamma-L-Glutamyl-4-aminobutyryl-ACP
  L-glutamate:4-aminobutyryl-[acp] ligase (ADP-forming), rxn15860; EC 6.2.1.-
25. O2 + FMNH2 + gamma-L-Glutamyl-4-aminobutyryl-ACP <=> H2O + FMN + gamma-L-Glutamyl-4-amino-2-hydroxybutyryl-ACP
  gamma-L-glutamyl-4-aminobutyryl-[acp],reduced-FMN:oxygen oxidoreductase, rxn15862; EC 1.14.14.-, 1.14.14.13
26. Vistamycin + gamma-L-Glutamyl-4-amino-2-hydroxybutyryl-ACP <=> 4 H+ + ACP + gamma-L-Glutamyl-butirosin B
  gamma-L-glutamyl-4-amino-2-hydroxybutyryl-[acp]:ribostamycin gamma-L-glutamyl-4-amino-2-hydroxybutyryltransferase, rxn15863; EC 2.3.2.-, 2.3.2.19
27. gamma-L-Glutamyl-butirosin B => 5-Oxoproline + Butirosin B
  gamma-L-glutamyl-butirosin-B gamma-glutamyltransferase (cyclizing), rxn15864; EC 2.3.2.-, 4.3.2.-, 4.3.2.6; dG'0 -5.5 +/- 0.6 kcal/mol (eQuilibrator)
28. Butirosin B <=> Butirosin A
  R08911, rxn15865; EC 5.1.3.-; dG'0 0.0 +/- 0.0 kcal/mol (eQuilibrator)
29. S-Adenosyl-L-methionine + 2-Deoxy-scyllo-inosamine => L-Methionine + H+ + 5'-Deoxyadenosine + 2-Deoxy-3-keto-scyllo-inosamine
  2-deoxy-scyllo-inosamine:S-adenosyl-L-methionine oxidoreductase (S-adenosyl-L-methionine cleaving), rxn15847; EC 1.1.-.-, 1.1.99.-, 1.1.99.38
30. NADP + 2-Deoxy-scyllo-inosamine <=> NADPH + H+ + 2-Deoxy-3-keto-scyllo-inosamine
  2-deoxy-scyllo-inosamine dehydrogenase, rxn37181; EC 1.1.1.-; dG'0 2.2 +/- 0.4 kcal/mol (eQuilibrator)
31. UDP-glucose + 2-Deoxystreptamine <=> UDP + H+ + 2'-deamino-2'-hydroxyparomamine
  2-deoxystreptamine glucosyltransferase, rxn23402; EC 2.4.1.-, 2.4.1.284; dG'0 -1.5 +/- 0.6 kcal/mol (eQuilibrator)
32. O2 + 2'-deamino-2'-hydroxyparomamine => H2O2 + 2'-deamino-2'-hydroxy-6'-oxoparomamine
  2'-deamino-2'-hydroxyparomamine 6'-oxidase, rxn23435; EC 1.1.3.-
33. 2-Oxoglutarate + Neamine <=> L-Glutamate + 6'-Dehydro-6'-oxoparomamine
  glutamate--6'-oxoparomanine aminotransferase, rxn23419; EC 2.6.1.-, 2.6.1.93; dG'0 1.4 +/- 0.5 kcal/mol (eQuilibrator)
34. 2-Oxoglutarate + Neomycin C <=> L-Glutamate + 6'''-Deamino-6'''-dehydro-6'''-oxoneomycin C
  glutamate--6'-oxoneomycin C aminotransferase, rxn23443; EC 2.6.1.-, 2.6.1.95; dG'0 2.2 +/- 0.5 kcal/mol (eQuilibrator)

Name of this KEGG pathway: Butirosin and neomycin biosynthesis